Pathway: UMP biosynthesis via salvage pathway
Organism: Renibacterium salmoninarum (strain ATCC 33209 / DSM 20767 / JCM 11484 / NBRC 15589 / NCIMB 2235)

Class: Pyrimidine metabolism

Sub-pathway: UMP from uracil
Step 1 of 1: Uracil phosphoribosyltransferase, gene upp (RSal33209_0058), UniProt A9WLN5, EC 2.4.2.9
  UMP + diphosphate = 5-phospho-alpha-D-ribose 1-diphosphate + uracil [RHEA:13017]
  Cofactors: Mg(2+)
  Regulation: Allosterically activated by GTP.
  Evidence for the pathway: by sequence model
